Protoporphyrin-IX biosynthesis in Pelotomaculum thermopropionicum (strain DSM 13744 / JCM 10971 / SI)

Class: Porphyrin-containing compound metabolism

Sub-pathway: 5-aminolevulinate from L-glutamyl-tRNA(Glu)
Step 1 of 2: Glutamyl-tRNA reductase, gene hemA (PTH_0971), UniProt A5D3L4, EC 1.2.1.70
  (S)-4-amino-5-oxopentanoate + tRNA(Glu) + NADP(+) = L-glutamyl-tRNA(Glu) + NADPH + H(+) [RHEA:12344]
  Function: Catalyzes the NADPH-dependent reduction of glutamyl-tRNA(Glu) to glutamate 1-semialdehyde (GSA).
  Evidence for the pathway: by sequence model
Step 2 of 2: Glutamate-1-semialdehyde 2,1-aminomutase, gene hemL (PTH_0979), UniProt A5D3M2, EC 5.4.3.8
  (S)-4-amino-5-oxopentanoate = 5-aminolevulinate [RHEA:14265]
  Cofactors: pyridoxal 5'-phosphate
  Location: Cytoplasm
  Evidence for the pathway: by sequence model

Sub-pathway: coproporphyrinogen-III from 5-aminolevulinate
Step 2 of 4: Porphobilinogen deaminase, gene hemC (PTH_0972), UniProt A5D3L5, EC 2.5.1.61
  4 porphobilinogen + H2O = hydroxymethylbilane + 4 NH4(+) [RHEA:13185]
  Cofactors: dipyrromethane
  Function: Tetrapolymerization of the monopyrrole PBG into the hydroxymethylbilane pre-uroporphyrinogen in several discrete steps.
  Evidence for the pathway: by sequence model
